Organism: Homo sapiens
Source: PhosphoSitePlus regulatory sites

Modified sites with a known effect (4):
- S467 phosphorylation: LKCSNRKsLSPSGLK | function: intracellular localization | process: cell cycle regulation | note: mitotic spindle poles, CPAP-S467A has a high af?nity for MTs | PMID 26997271
- S589 phosphorylation: EQAADEIsFSSNSSF | process: cell cycle regulation | note: required for centriole elongation | PMID 20531387
- S595 phosphorylation: ISFSSNSsFVLKILE | process: cell cycle regulation | note: required for centriole elongation | PMID 20531387
- S1109 phosphorylation: NPPRRSKsAPPRDLG | function: molecular association, regulation | protein binding: 14-3-3 gamma (induced) | note: association with 14-3-3 decreases in mitotic cells | PMID 16516142

Protein: CENPJ (centrosome assembly and centriole elongation protein)
Protein type: Cell cycle regulation; Microtubule-binding; Transcription, coactivator/corepressor
UniProt: Q9HC77
